A human signalling or metabolic network element (an asterisk marks a variant)

Definition:
(V,P,C) -| NFKB

Steps:
1. (V,P,C) inhibits NFKB (NFKB1+RELA).

Perturbants:
- K22281 (V)  V; measles non-structural protein V
- K19377 (P)  P; Morbillivirus phosphoprotein
- K22280 (C)  C; measles protein C

Genes:
- NFKB1; nuclear factor kappa B subunit 1 (GeneID 4790)
- RELA; RELA proto-oncogene, NF-kB subunit (GeneID 5970)

The network described above: MV V/P/C to RIG-I-NFKB signaling pathway
KEGG network element N00689, Homo sapiens
Type: Pathogen

Network maps:
- RLR signaling (nt06519)
- Measles virus (MV) (nt06169)

Pathways:
- Measles (hsa05162)

Diseases:
- Measles (H00394)

References:
- Jiang Y et al. Host-Pathogen Interactions in Measles Virus Replication and Anti-Viral Immunity. Viruses 8:308 (2016) doi:10.3390/v8110308
- Delpeut S et al. Host factors and measles virus replication. Curr Opin Virol 2:773-83 (2012) doi:10.1016/j.coviro.2012.10.008
- Schuhmann KM et al. The measles virus V protein binds to p65 (RelA) to suppress NF-kappaB activity. J Virol 85:3162-71 (2011) doi:10.1128/JVI.02342-10
